RCOR1 (REST corepressor 1)
Homo sapiens, PhosphoSitePlus regulatory sites

Protein type: Nuclear receptor co-regulator; Transcription, coactivator/corepressor
UniProt: Q9UKL0

Modified sites with a known effect (1):
- K297 sumoylation: TETVPQVkKEKHSTQ | process: transcription, inhibited | PMID 18854179
